The Wg cleavage pathway
Plasticity and Second Messengers During Synapse Development. Leslie C. Griffith, et al. Int Rev Neurobiol. ;75:237-265. PMC4664443, F2

The Wg cleavage pathway. The diagram shows a model of known events during Wg signaling at the NMJ. Wg is secreted by the presynaptic motoneuron and it binds to postsynaptic DFz2 receptors. DFz2, perhaps still bound to Wg is internalized, and it is transported to the perinuclear area via an interaction between its C-terminal tail and the PDZ4-5 domains of dGRIP. dGRIP is present in trafficking intracellular vesicles that move along microtubules. Once DFz2 reaches the perinuclear area, the C-terminal tail is cleaved and imported into the muscle nuclei, where it is postulated to regulate the transcription of genes required for the differentiation of new synapses.

Automatic matches of the figure's words to Homo sapiens gene names (unchecked): WG, GRIP1, ERVK-8, ERVK-10, ERVK-9, ERVK-21, ERVK-18, ERVK-25, ERVK-24, ERVK-19
